NagR regulon
Colwellia psychrerythraea 34H, RegPrecise 3

Biological process: N-acetylglucosamine utilization
Effector: N-acetylglucosamine
Regulator family: LacI
Regulator locus tag: CPS_1019
Regulog: NagR - Alteromonadales
Regulator type: Transcription factor
Regulation mode: repressor
Size: 15 genes in 11 operons
Method: comparative genomics reconstruction; positions are relative to the first gene's start codon

Regulated operons:
Operon nagR
  Site: AATGACAGCGCTGTCAAT at -138 (score 6)
  nagR (CPS_1019): Transcriptional regulator of N-acetylglucosamine utilization, LacI family
Operon omp_nag
  Site: ATTGACAACGATATCAAT at -111 (score 5.6)
  omp_nag (CPS_2359): N-acetylglucosamine-regulated TonB-dependent outer membrane receptor
Operon CPS_2383
  Site: ATTGATATCGTTGTCAAT at -132 (score 5.6)
  CPS_2383: Putative surface protein
Operon bglX
  Site: ATTGACAACGATATCATT at -70 (score 5.8)
  bglX (CPS_2379): Beta-glucosidase (EC 3.2.1.21)
Operon nagS2
  Site: AATGATATCGTTGTCAAT at -283 (score 5.8)
  nagS2 (CPS_2381): Putative sulfatase (EC 3.1.6.-)
Operon pgi2
  Site: ATTGACAGCGCTGTCATT at -135 (score 6)
  pgi2 (CPS_1020): Glucose-6-phosphate isomerase (EC 5.3.1.9)
Operon omp_nag-trpX-trpX
  Site: TATGACAGCGTTGTCATT at -109 (score 5.9)
  omp_nag (CPS_1021): N-acetylglucosamine-regulated TonB-dependent outer membrane receptor
  trpX (CPS_1022): Tryptophan halogenase
  trpX (CPS_1023): Tryptophan halogenase
Operon nagK-nagA-nagP
  Site: AATGACAACGCTGTCATT at -70 (score 6.4)
  nagK (CPS_1026): N-acetylglucosamine kinase of eukaryotic type (EC 2.7.1.59)
  nagA (CPS_1027): N-acetylglucosamine-6-phosphate deacetylase (EC 3.5.1.25)
  nagP (CPS_1028): N-acetyl glucosamine transporter, NagP
Operon nagB
  Site: ATTGACAGCGCTGTCATT at -116 (score 6)
  nagB (CPS_1008): Glucosamine-6-phosphate deaminase (EC 3.5.99.6)
Operon CPS_2358
  Site: GTTGACAACGTTATCATG at 2 (score 5.7)
  CPS_2358: Putative sulfatase (EC 3.1.6.-)
Operon nagX
  Site: AAAGACAGCGCTGTCTTT at -55 (score 5.5)
  nagX (CPS_0413): N-acetylglucosamine related transporter, NagX
